AMP biosynthesis via salvage pathway in Synechococcus sp. (strain CC9605)

Class: Purine metabolism

Sub-pathway: AMP from adenine
Step 1 of 1: Adenine phosphoribosyltransferase, gene apt (Syncc9605_1834), UniProt Q3AIK3, EC 2.4.2.7
  AMP + diphosphate = 5-phospho-alpha-D-ribose 1-diphosphate + adenine [RHEA:16609]
  Location: Cytoplasm
  Evidence for the pathway: by sequence model
